CEACAM4 (Homo sapiens): relations recorded in Comparative Toxicogenomics Database

CEACAM4 is affected by S-(1,2-dichlorovinyl)-L-cysteine [PMID 35811015]; aflatoxin B1 [PMID 27153756]; aldehyde [PMID 25014914]; all-trans-retinoic acid [PMID 33167477]; atrazine [PMID 22378314]; benzo[a]pyrene [PMID 27901495]; lipopolysaccharide [PMID 35811015]; paracetamol [PMID 22230336].